MNXR161169: Phospholipid: diacylglycerol acyltransferase (20:5(5Z,8Z,11Z,14Z,17Z)/20:5(5Z,8Z,11Z,14Z,17Z)/16:0)

Reaction: 1,2-Diacyl-sn-glycerol(20:5(5Z,8Z,11Z,14Z,17Z)/20:5(5Z,8Z,11Z,14Z,17Z)) + Phosphatidylcholine(20:5(5Z,8Z,11Z,14Z,17Z)/16:0) = 1-20:5(5Z,8Z,11Z,14Z,17Z)-2-lysophosphatidylcholine + Triacylglycerol (20:5(5Z,8Z,11Z,14Z,17Z)/20:5(5Z,8Z,11Z,14Z,17Z)/16:0)
Not balanced or not checked.
Compounds:
- 1,2-Diacyl-sn-glycerol(20:5(5Z,8Z,11Z,14Z,17Z)/20:5(5Z,8Z,11Z,14Z,17Z)) (MNXM1091561; biggM:12dgr205n3)
- Phosphatidylcholine(20:5(5Z,8Z,11Z,14Z,17Z)/16:0) (MNXM1093794; biggM:pc205n3160)
- 1-20:5(5Z,8Z,11Z,14Z,17Z)-2-lysophosphatidylcholine (MNXM1091654; biggM:1agpc205)
- Triacylglycerol (20:5(5Z,8Z,11Z,14Z,17Z)/20:5(5Z,8Z,11Z,14Z,17Z)/16:0) (MNXM1094226; biggM:tag205n3205n3160)

The same reaction in each source database:
- BiGG PLDAGAT_EPA_EPA_PALM_PC_6_c (Phospholipid: diacylglycerol acyltransferase (20:5(5Z,8Z,11Z,14Z,17Z)/20:5(5Z,8Z,11Z,14Z,17Z)/16:0)): 1-20:5(5Z,8Z,11Z,14Z,17Z)-2-lysophosphatidylcholine + Triacylglycerol (20:5(5Z,8Z,11Z,14Z,17Z)/20:5(5Z,8Z,11Z,14Z,17Z)/16:0) = 1,2-Diacyl-sn-glycerol(20:5(5Z,8Z,11Z,14Z,17Z)/20:5(5Z,8Z,11Z,14Z,17Z)) + Phosphatidylcholine(20:5(5Z,8Z,11Z,14Z,17Z)/16:0)
